# RPL5
Organism: Homo sapiens
Identifier: P46777
Protein name: Large ribosomal subunit protein uL18

Regulation collected from pathway and interaction resources:
1. MAP3K14 (Mitogen-activated protein kinase kinase kinase 14) acts on RPL5 [HINT, HPRD, PhosphoPoint, SPIKE; PMID 14743126, 14743216, 17145710]
2. CSNK2A1 (Casein kinase II subunit alpha) acts on RPL5 [BioGRID, HPRD, PhosphoPoint; PMID 10491318]
3. Signalling regulators without a cited paper, each activates RPL5: EIF5B, EIF6 [Wang]
4. MYC (Myc proto-oncogene protein) induces transcription of RPL5 [ENCODE-proximal, RegNetwork, TFactS, TRED, DoRothEA confidence D; PMID 11085504]
5. Binding partners, no direction known: CSNK2B [BioGRID, HINT, HPRD, Lit-BM-17, SPIKE; PMID 8806611, 9042965, 10094392, 10491318, 11710515, 9738462, 14667819, 16713569]; DCC [IntAct, Lit-BM-17; PMID 20434207]; EIF5A [HPRD, SPIKE; PMID 9465063, 16189514]; HARS1 [HPRD, SPIKE; PMID 8049265, 16189514]; MDM2 [BioGRID, HINT, HPRD, IntAct, SPIKE; PMID 7935455, 8827714, 15308643, 17110929, 17373842, 21399665, 29547122, 14612427]; PDCD4 [HINT, HPRD, Lit-BM-17, SPIKE; PMID 12054647, 35271311, 16189514]; PPM1D [HPRD, SPIKE; PMID 7649987]; RPL10 [HINT, Wang; PMID 25957688, 26496610, 31160784, 35271311, 35674491, 36259929, 36909531, 37020024, 37410842, 38383789]; RPL10L [HINT, Wang; PMID 23636399, 25901680, 27665925, 29143818, 31080011, 32268098, 32601485, 32669547, 32680882, 32687489, 33009412, 33479117, 36302773, 37992713, 38227611, 38383785]; RPL11 [HINT, Wang; PMID 23636399, 25901680, 25957688, 27665925, 29143818, 31080011, 31160784, 32268098, 32601485, 32669547, 32680882, 32687489, 33009412, 33479117, 33961781, 35271311, 35674491, 36259929, 36302773, 36909531, 37020024, 37291423, 37410842, 37491604, 37992713, 38227611, 38383785, 38383789]; RPL21 [HINT, Wang; PMID 23636399, 25901680, 25957688, 27665925, 29143818, 31080011, 31160784, 32268098, 32601485, 32669547, 32680882, 32687489, 33009412, 33479117, 35271311, 35674491, 36259929, 36302773, 36909531, 37020024, 37410842, 37491604, 37992713, 38227611, 38383785, 38383789]; RPL28 [HINT, Wang; PMID 33961781, 35271311]; RPL29 [HINT, Wang; PMID 23636399, 25957688, 29143818, 31080011, 31160784, 32268098, 32601485, 32669547, 32680882, 32687489, 33009412, 33479117, 35674491, 36259929, 36302773, 36909531, 37020024, 37410842, 37491604, 37992713, 38227611, 38383785, 38383789]; RPL30 [HINT, Wang; PMID 33961781, 35271311]; RPL35 [HINT, Wang; PMID 33961781, 35271311]; RPL4 [HINT, Wang; PMID 25866880, 35271311]; RPL7A [HINT, Wang; PMID 33961781, 35271311]; RPLP0 [HINT, Wang; PMID 33961781, 35271311]; RPS23 [HINT, Wang; PMID 20434207, 35271311]; RPS7 [HINT, Wang; PMID 33961781, 35271311]; RRP1B [HINT, IntAct; PMID 20926688, 35271311]; SURF2 [HINT, IntAct, Lit-BM-17; PMID 33961781, 35271311, 21900206, 26186194]; TP53 [HINT, IntAct; PMID 22653443, 34591612, 35512704]; UBB [InnateDB, Wang; PMID 24816145]; UPF2 [HPRD, SPIKE; PMID 15231747]

Intercellular roles and location: ecm, intracellular